Type: protein
Organism: Homo sapiens

Targets:
- [this protein] up-regulates Autophagy (phenotype) (indirect). PMID 19898471
- [this protein] up-regulates NfKb-p65/p50 (complex) (indirect). PMID 18079694
- [this protein] up-regulates the activity of ATG16L1 by binding. PMID 19898471

Regulator: NOD1
Identifier: Q9Y239
Protein name: Nucleotide-binding oligomerization domain-containing protein 1